ModelSEED biochemistry: compounds

beta-D-Man-(1->2)-[alpha-D-Glc-(1->3)]-alpha-D-Man-(1->2)-alpha-D-Man-(1->2)-beta-D-Man-(1->3)-alpha-D-GlcNAc-PP-undecaprenol (cpd47342): formula C93H153NO37P2, charge -2, mass 1939.164; SMILES CC(=O)N[C@H]1[C@@H](OP(=O)([O-])OP(=O)([O-])OC/C=C(/C)CC/C=C(/C)CC/C=C(/C)CC/C=C(/C)CC/C=C(/C)CC/C=C(/C)CC/C=C(/C)CC/C=C(/C)CC/C=C(\C)CC/C=C(\C)CCC=C(C)C)O[C@H](CO)[C@@H](O)[C@@H]1O[C@@H]1O[C@H](CO)[C@@H](O)[C@H](O)[C@@H]1O[C@H]1O[C@H](CO)[C@@H](O)[C@H](O)[C@@H]1O[C@H]1O[C@H](CO)[C@@H](O)[C@H](O[C@H]2O[C@H](CO)[C@@H](O)[C@H](O)[C@H]2O)[C@@H]1O[C@@H]1O[C@H](CO)[C@@H](O)[C@H](O)[C@@H]1O; InChIKey CGJLWOVQKCZITD-HLEQYFDESA-L; synonyms beta-D-mannopyranosyl-(1->2)-[alpha-D-glucopyranosyl-(1->3)]-alpha-D-mannopyranosyl-(1->2)-alpha-D-mannopyranosyl-(1->2)-beta-D-mannopyranosyl-(1->3)-N-acetyl-alpha-D-glucosamiyl-diphospho-ditrans,octacis-undecaprenol; MetaCyc CPD-24026; reaction: UDP-glucose + beta-D-Man-(1->2)-alpha-D-Man-(1->2)-alpha-D-Man-(1->2)-beta-D-Man-(1->3)-GlcNAc-PP-undecaprenol <=> UDP + H+ + beta-D-Man-(1->2)-[alpha-D-Glc-(1->3)]-alpha-D-Man-(1->2)-alpha-D-Man-(1->2)-beta-D-Man-(1->3)-alpha-D-GlcNAc-PP-undecaprenol (rxn60348)
alpha-D-Rha4NAc-(1->3)-alpha-L-Fuc-(1->4)-6-O-acetyl-beta-D-Glc-(1->3)-alpha-D-GalNAc-PP-Und (cpd47345): formula C85H138N2O26P2, charge -2, mass 1665.97; SMILES CC(=O)N[C@H]1[C@@H](OP(=O)([O-])OP(=O)([O-])OC/C=C(/C)CC/C=C(/C)CC/C=C(/C)CC/C=C(/C)CC/C=C(/C)CC/C=C(/C)CC/C=C(/C)CC/C=C(/C)CC/C=C(\C)CC/C=C(\C)CCC=C(C)C)O[C@H](CO)[C@H](O)[C@@H]1O[C@@H]1O[C@H](COC(C)=O)[C@@H](O[C@@H]2O[C@@H](C)[C@@H](O)[C@@H](O[C@H]3O[C@H](C)[C@@H](NC(C)=O)[C@H](O)[C@@H]3O)[C@@H]2O)[C@H](O)[C@H]1O; InChIKey LVDVOTNMBPMKLN-GOSHSQROSA-L; synonyms 4-acetamido-4-deoxy-alpha-D-rhamnopyranosyl-(1->3)-alpha-L-fucopyranosyl-(1->4)-6-O-acetyl-beta-D-glucopyranosyl-(1->3)-N-acetyl-alpha-D-galactosaminyl-diphospho-ditrans,octacis-undecaprenol; MetaCyc CPD-23911
nortropine (cpd47347): formula C7H14NO, charge 1, mass 128.194; SMILES O[C@H]1C[C@H]2CC[C@@H](C1)[NH2+]2; InChIKey YYMCYJLIYNNOMK-ZMONIFLSSA-O; synonyms 8-aza-bicyclo[3.2.1]octan-3-ol; MetaCyc CPD-21747
(E)-2-fluoro-p-hydroxycinnamate (cpd47351): MetaCyc CPD0-2682
Nbeta-methylnorajmaline (cpd47354): formula C20H27N2O2, charge 1, mass 327.445; SMILES CC[C@@H]1[C@@H](O)[N+]2(C)[C@H]3CC45c6ccccc6N[C@H]4[C@@H]2C[C@H]1C3[C@H]5O; InChIKey JZAZLBSWQUUXFV-VHXHRMHRSA-N; MetaCyc CPD-21571; reaction: S-Adenosyl-L-methionine + Norajmaline <=> S-Adenosyl-homocysteine + Nbeta-methylnorajmaline (rxn60315)
(4S,5S)-4-hydroxy-5-octylpyrrolidin-2-one (cpd47356): formula C12H23NO2, charge 0, mass 213.319; SMILES CCCCCCCC[C@@H]1NC(=O)C[C@@H]1O; InChIKey HLYBPMLJKZRUIZ-QWRGUYRKSA-N; MetaCyc CPD-25981; reaction: (3S,4S)-4-amino-3-hydroxydodecanoyl-[L-seryl-carrier protein ClbE] <=> H+ + (4S,5S)-4-hydroxy-5-octylpyrrolidin-2-one + a holo-[L-seryl-carrier protein ClbE] (rxn57904)
beta-D-Man-(1->4)-alpha-D-Man-(1->3)-beta-D-GlcNAc-(1->4)-alpha-D-GlcNAc-PP-Und (cpd47368): formula C83H136N2O27P2, charge -2, mass 1655.932; SMILES CC(=O)N[C@H]1[C@@H](OP(=O)([O-])OP(=O)([O-])OC/C=C(/C)CC/C=C(/C)CC/C=C(/C)CC/C=C(/C)CC/C=C(/C)CC/C=C(/C)CC/C=C(/C)CC/C=C(/C)CC/C=C(/C)CC/C=C(/C)CCC=C(C)C)O[C@H](CO)[C@@H](O[C@@H]2O[C@H](CO)[C@@H](O)[C@H](O[C@H]3O[C@H](CO)[C@@H](O[C@@H]4O[C@H](CO)[C@@H](O)[C@H](O)[C@@H]4O)[C@H](O)[C@@H]3O)[C@H]2NC(C)=O)[C@@H]1O; InChIKey IPBBZJQLXKDETD-SHYWYDANSA-L; synonyms beta-D-mannopyranosyl-(1->4)-alpha-D-mannopyranosyl-(1->3)-N-acetyl-beta-D-glucosaminyl-(1->4)-N-acetyl-alpha-D-glucosaminyl-diphospho-ditrans,octacis-undecaprenol; MetaCyc CPD-23874; reaction: GDP-mannose + alpha-D-Man-(1->3)-beta-D-GlcNAc-(1->4)-alpha-D-GlcNAc-PP-undecaprenol <=> GDP + H+ + beta-D-Man-(1->4)-alpha-D-Man-(1->3)-beta-D-GlcNAc-(1->4)-alpha-D-GlcNAc-PP-Und (rxn60234)
beta-D-Qui4N(D-Ala-SHb)-(1->6)-alpha-D-GlcNAc-(1->3)-alpha-L-QuiNAc-(1->3)-alpha-D-GlcNAc-PP-Und (cpd47369): formula C92H151N5O27P2, charge -2, mass 1821.17; SMILES CC(=O)N[C@@H]1[C@@H](O[C@H]2[C@H](O)[C@@H](CO)O[C@H](OP(=O)([O-])OP(=O)([O-])OC/C=C(/C)CC/C=C(/C)CC/C=C(/C)CC/C=C(/C)CC/C=C(/C)CC/C=C(/C)CC/C=C(/C)CC/C=C(/C)CC/C=C(\C)CC/C=C(\C)CCC=C(C)C)[C@@H]2NC(C)=O)O[C@@H](C)[C@H](O)[C@H]1O[C@H]1O[C@H](CO[C@H]2O[C@H](C)[C@@H](NC(=O)[C@@H](C)NC(=O)C[C@H](C)O)[C@H](O)[C@H]2O)[C@@H](O)[C@H](O)[C@H]1NC(C)=O; InChIKey IGYQTGFRBJBTHE-RRCBJEMQSA-L; synonyms 4-deoxy-4-{[(S-3-hydroxybutanoyl-D-alanyl]amino}-beta-D-quinovosyl-(1->6)-N-acetyl-alpha-D-glucosaminyl-(1->3)-N-acetyl-alpha-L-quinovosamiyl-(1->3)-N-acetyl-alpha-D-glucosaminyl-diphospho-ditrans,octacis-undecaprenol; MetaCyc CPD-23849; reaction: dTDP-4-deoxy-4-{[(S-3-hydroxybutanoyl-D-alanyl]amino}-alpha-D-quinovose + alpha-D-GlcNAc-(1->3)-alpha-L-QuiNAc-(1->3)-alpha-D-GlcNAc-PP-undecaprenol <=> H+ + dTDP + beta-D-Qui4N(D-Ala-SHb)-(1->6)-alpha-D-GlcNAc-(1->3)-alpha-L-QuiNAc-(1->3)-alpha-D-GlcNAc-PP-Und (rxn57137)
O-lipoyl-ADP-ribose nicotinamide (cpd47372): formula C29H38N7O15P2S2, charge -1, mass 850.725; SMILES NC(=O)c1ccc[n+]([C@@H]2O[C@H](COP(=O)([O-])OP(=O)([O-])OC[C@H]3O[C@@H](n4cnc5c(N)ncnc54)[C@H](O)[C@@H]3O)[C@@H](O)[C@H]2OC(=O)CCCC[C@H]2CCSS2)c1; InChIKey QPJDUJITYPACRF-LETNITOQSA-M; MetaCyc CPD-25444; reaction: NAD + H+ + Lipoyl-Protein-N6-lipoyllysine <=> BCCP-monomers + O-lipoyl-ADP-ribose nicotinamide (rxn57868)
iso15:0-dimethylacetal (cpd47375): formula C17H36O2, charge 0, mass 272.47; SMILES COC(CCCCCCCCCCCC(C)C)OC; InChIKey KGWJAOUBDWTWDR-UHFFFAOYSA-N; synonyms i15:0-DMA; MetaCyc CPD-25312
beta-D-Qui3NAc-(1->3)-beta-D-Ribf-(1->4)-[alpha-D-Gal-(1->3)]-beta-D-Gal-(1->3)-alpha-D-GalNAc-PP-Und (cpd47379): formula C88H144N2O30P2, charge -2, mass 1772.048; SMILES CC(=O)N[C@@H]1[C@@H](O)[C@H](O[C@H]2[C@@H](O)[C@H](O[C@@H]3[C@H](O[C@H]4O[C@H](CO)[C@H](O)[C@H](O)[C@H]4O)[C@@H](O)[C@H](O[C@H]4[C@@H](O)[C@@H](CO)O[C@H](OP(=O)([O-])OP(=O)([O-])OC/C=C(/C)CC/C=C(/C)CC/C=C(/C)CC/C=C(/C)CC/C=C(/C)CC/C=C(/C)CC/C=C(/C)CC/C=C(/C)CC/C=C(\C)CC/C=C(\C)CCC=C(C)C)[C@@H]4NC(C)=O)O[C@@H]3CO)O[C@@H]2CO)O[C@H](C)[C@H]1O; InChIKey ATDHEGJQRCRMLO-DPFOCXKSSA-L; synonyms N-3-acetyl-beta-D-quinovosaminyl-(1->3)-beta-D-ribofuranosyl-(1->4)-[alpha-D-galactopyranosyl-(1->3)]beta-D-galactosyl-(1->3)-N-acetyl-alpha-D-galactosaminyl-diphospho-ditrans,octacis-undecaprenol; MetaCyc CPD-23899; reaction: UDP-D-galactopyranose + beta-D-Qui3NAc-(1->3)-beta-D-Ribf-(1->4)-beta-D-Gal-(1->3)-alpha-D-GalNAc-PP-Und <=> UDP + H+ + beta-D-Qui3NAc-(1->3)-beta-D-Ribf-(1->4)-[alpha-D-Gal-(1->3)]-beta-D-Gal-(1->3)-alpha-D-GalNAc-PP-Und (rxn59622)
3-methylhexane-1,3-diol (cpd47380): formula C7H16O2, charge 0, mass 132.202; SMILES CCCC(C)(O)CCO; InChIKey RPMYTAWDAZFCBO-UHFFFAOYSA-N; MetaCyc CPD-24785; reaction: GSH + 3-methylhexane-1,3-diol <=> H2O + 3-(glutathion-S-yl)-3-methylhexan-1-ol (rxn59733)
alpha-GalNAcAN-(1->2)-alpha-L-Rha-(1->2)-alpha-L-Rha-(1->3)-alpha-L-Rha-(1->2)-alpha-L-Rha-(1->3)-alpha-D-GlcNAc-PP-Und (cpd47381): formula C95H155N3O33P2, charge -2, mass 1929.217; SMILES CC(=O)N[C@H]1[C@@H](O[C@H]2[C@H](O[C@H]3[C@H](O[C@@H]4[C@@H](O)[C@H](C)O[C@@H](O[C@H]5[C@H](O[C@H]6[C@H](O)[C@@H](CO)O[C@H](OP(=O)([O-])OP(=O)([O-])OC/C=C(/C)CC/C=C(/C)CC/C=C(/C)CC/C=C(/C)CC/C=C(/C)CC/C=C(/C)CC/C=C(/C)CC/C=C(/C)CC/C=C(\C)CC/C=C(\C)CCC=C(C)C)[C@@H]6NC(C)=O)O[C@@H](C)[C@H](O)[C@H]5O)[C@@H]4O)O[C@@H](C)[C@H](O)[C@H]3O)O[C@@H](C)[C@H](O)[C@H]2O)O[C@H](C(N)=O)[C@H](O)[C@@H]1O; InChIKey UAERJQXBYSYYBN-ZMSBVHAASA-L; synonyms alpha-2-acetamido-2-deoxy-D-galacturonamide-(1->2)-alpha-L-rhamnopyranosyl-(1->2)-alpha-L-rhamnopyranosyl-(1->3)-alpha-L-rhamnopyranosyl-(1->2)-alpha-L-rhamnopyranosyl-(1->3)-N-acetyl-alpha-D-glucosaminyl-diphospho-ditrans,octacis-undecaprenol; MetaCyc CPD-23869; reaction: UDP-2-acetamido-2-deoxy-alpha-D-galacturonamide + alpha-L-Rha-(1->2)-alpha-L-Rha-(1->3)-alpha-L-Rha-(1->2)-alpha-L-Rha-(1->3)-alpha-D-GlcNAc-PP-Und <=> UDP + H+ + alpha-GalNAcAN-(1->2)-alpha-L-Rha-(1->2)-alpha-L-Rha-(1->3)-alpha-L-Rha-(1->2)-alpha-L-Rha-(1->3)-alpha-D-GlcNAc-PP-Und (rxn60397)
2-(4-methylphenoxy)triethylamine (cpd47386): formula C13H22NO, charge 1, mass 208.323; SMILES CC[NH+](CC)CCOc1ccc(C)cc1; InChIKey FKNYTRBBGNUNOX-UHFFFAOYSA-O; MetaCyc CPD-24492
alpha-D-GlcNAc-(1->3)-beta-D-GalNAc-(1->3)-alpha-D-Gal-(1->4)-beta-D-Gal-(1->3)-alpha-D-GalNAc-PP-Und (cpd47394): formula C91H149N3O32P2, charge -2, mass 1859.126; SMILES CC(=O)N[C@H]1[C@@H](O[C@H]2[C@@H](O)[C@@H](CO)O[C@@H](O[C@H]3[C@@H](O)[C@@H](CO)O[C@H](O[C@@H]4[C@H](O)[C@@H](O)[C@H](O[C@H]5[C@@H](O)[C@@H](CO)O[C@H](OP(=O)([O-])OP(=O)([O-])OC/C=C(/C)CC/C=C(/C)CC/C=C(/C)CC/C=C(/C)CC/C=C(/C)CC/C=C(/C)CC/C=C(/C)CC/C=C(/C)CC/C=C(\C)CC/C=C(\C)CCC=C(C)C)[C@@H]5NC(C)=O)O[C@@H]4CO)[C@@H]3O)[C@@H]2NC(C)=O)O[C@H](CO)[C@@H](O)[C@@H]1O; InChIKey POVKLUAEPGQLOP-NQFLUQNKSA-L; synonyms N-acetyl-alpha-D-glucosaminyl-(1->3)-N-acetyl-beta-D-galactosaminyl-(1->3)-alpha-D-galactopyranosyl-(1->4)-beta-D-galactosyl-(1->3)-N-acetyl-alpha-D-galactosaminyl-diphospho-ditrans,octacis-undecaprenol; MetaCyc CPD-23893; reaction: UDP-N-acetylglucosamine + beta-D-GalNAc-(1->3)-alpha-D-Gal-(1->4)-beta-D-Gal-(1->3)-alpha-D-GalNAc-PP-Und <=> UDP + H+ + alpha-D-GlcNAc-(1->3)-beta-D-GalNAc-(1->3)-alpha-D-Gal-(1->4)-beta-D-Gal-(1->3)-alpha-D-GalNAc-PP-Und (rxn60541)
alpha-D-Galf-(1->4)-beta-D-GalNAc-(1->4)-alpha-L-Rha-(1->3)-GlcNAc-PP-undecaprenol (cpd47395): formula C83H136N2O26P2, charge -2, mass 1639.932; SMILES CC(=O)N[C@H]1[C@H](O[C@@H]2[C@@H](O)[C@@H](O)[C@H](O[C@H]3[C@H](O)[C@@H](CO)O[C@H](OP(=O)([O-])OP(=O)([O-])OC/C=C(/C)CC/C=C(/C)CC/C=C(/C)CC/C=C(/C)CC/C=C(/C)CC/C=C(/C)CC/C=C(/C)CC/C=C(/C)CC/C=C(\C)CC/C=C(\C)CCC=C(C)C)[C@@H]3NC(C)=O)O[C@H]2C)O[C@H](CO)[C@H](O[C@H]2O[C@@H]([C@H](O)CO)[C@H](O)[C@H]2O)[C@@H]1O; InChIKey ICCGVPFUOWHWOU-FRLBVOAISA-L; synonyms alpha-D-galactofuranosyl-(1->4)-N-acetyl-beta-D-galactosaminyl-(1->4)-alpha-L-rhamnopyranosyl-(1->3)-N-acetyl-alpha-D-glucosaminyl-diphospho-ditrans,octacis-undecaprenol; MetaCyc CPD-23838; reaction: UDP-D-galacto-1,4-furanose + beta-D-GalNAc-(1->4)-alpha-L-Rha-(1->3)-alpha-D-GlcNAc-PP-undecaprenol <=> UDP + H+ + alpha-D-Galf-(1->4)-beta-D-GalNAc-(1->4)-alpha-L-Rha-(1->3)-GlcNAc-PP-undecaprenol (rxn60242)
D-Rib-ol-5P-(O->6)-alpha-D-Gal-(1->3)-alpha-L-FucNAm-(1->3)-alpha-D-GlcNAc-PP-Und (cpd47396): formula C82H138N3O27P3, charge -2, mass 1690.917; SMILES CC(=[NH2+])N[C@@H]1[C@H](O[C@H]2[C@H](O)[C@@H](CO)O[C@H](OP(=O)([O-])OP(=O)([O-])OC/C=C(/C)CC/C=C(/C)CC/C=C(/C)CC/C=C(/C)CC/C=C(/C)CC/C=C(/C)CC/C=C(/C)CC/C=C(/C)CC/C=C(\C)CC/C=C(\C)CCC=C(C)C)[C@@H]2NC(C)=O)O[C@@H](C)[C@@H](O)[C@H]1O[C@H]1O[C@H](COP(=O)([O-])OC[C@@H](O)[C@@H](O)[C@@H](O)CO)[C@H](O)[C@H](O)[C@H]1O; InChIKey NXKBTERINAPZLK-SOBTUPCVSA-L; synonyms D-ribitol 5-phosphate-(O->6)-alpha-D-galactopyranosyl-(1->3)-2,6-dideoxy-2-acetamidino-beta-L-galactosyl-(1->3)-N-acetyl-alpha-D-glucosaminyl-diphospho-ditrans,octacis-undecaprenol; MetaCyc CPD-23813; reaction: CDP-ribitol + alpha-D-Gal-(1->3)-alpha-L-FucNAm-(1->3)-alpha-D-GlcNAc-PP-undecaprenol <=> CMP + H+ + D-Rib-ol-5P-(O->6)-alpha-D-Gal-(1->3)-alpha-L-FucNAm-(1->3)-alpha-D-GlcNAc-PP-Und (rxn57301)
phosphoenolacetone (cpd47398): formula C3H5O4P, charge -2, mass 136.044; SMILES C=C(C)OP(=O)([O-])[O-]; InChIKey YCGHMIAXHZJKML-UHFFFAOYSA-L; synonyms prop-1-en-2-yl phosphate; MetaCyc CPD-23744